RHEA:15305: betaine-aldehyde dehydrogenase

Enzyme classification: EC 1.2.1.8, betaine-aldehyde dehydrogenase
Equation: betaine aldehyde + NAD(+) + H2O = glycine betaine + NADH + 2 H(+)
Left side:
- betaine aldehyde: CHEBI:15710; formula C5H12NO, charge 1; SMILES C[N+](C)(C)CC=O
- NAD(+) [NAD(1−)]: CHEBI:57540; formula C21H26N7O14P2, charge -1; SMILES NC(=O)c1ccc[n+]([C@@H]2O[C@H](COP(=O)([O-])OP(=O)([O-])OC[C@H]3O[C@@H](n4cnc5c(N)ncnc54)[C@H](O)[C@@H]3O)[C@@H](O)[C@H]2O)c1
- H2O [water]: CHEBI:15377; formula H2O, charge 0; SMILES O
Right side:
- glycine betaine: CHEBI:17750; formula C5H11NO2, charge 0; SMILES C[N+](C)(C)CC(=O)[O-]
- NADH [NADH(2−)]: CHEBI:57945; formula C21H27N7O14P2, charge -2; SMILES NC(=O)C1=CN([C@@H]2O[C@H](COP(=O)([O-])OP(=O)([O-])OC[C@H]3O[C@@H](n4cnc5c(N)ncnc54)[C@H](O)[C@@H]3O)[C@@H](O)[C@H]2O)C=CC1
- 2 x H(+) [hydron]: CHEBI:15378; formula H, charge 1; SMILES [H+]
Reaction SMILES (left to right): [H]C(=O)C[N+](C)(C)C.NC(=O)C1=CC=C[N+]([C@@H]2O[C@H](COP(=O)([O-])OP(=O)([O-])OC[C@H]3O[C@@H](N4C=NC5=C4N=CN=C5N)[C@H](O)[C@@H]3O)[C@@H](O)[C@H]2O)=C1.[H]O[H]>>C[N+](C)(C)CC(=O)[O-].NC(=O)C1=CN([C@@H]2O[C@H](COP(=O)([O-])OP(=O)([O-])OC[C@H]3O[C@@H](N4C=NC5=C4N=CN=C5N)[C@H](O)[C@@H]3O)[C@@H](O)[C@H]2O)C=CC1.[H+].[H+]
Status: approved, chemically balanced.
Gene Ontology function: GO:0008802 betaine-aldehyde dehydrogenase (NAD+) activity
Cross-references: EcoCyc BADH-RXN; M-CSA M0100; Reactome R-HSA-6797955.3; MetaCyc BADH-RXN; KEGG R02565
Specific form of: an aldehyde + NAD(+) + H2O = a carboxylate + NADH + 2 H(+) (RHEA:16185)

Enzymes curated in Swiss-Prot (252 proteins, 155 organisms):
- Arabidopsis thaliana (Mouse-ear cress): ALDH10A8, Aminoaldehyde dehydrogenase ALDH10A8, chloroplastic (Q9S795; physiological direction left-to-right; experimental; PMID:27725774); ALDH10A9, Aminoaldehyde dehydrogenase ALDH10A9, peroxisomal (Q9STS1; physiological direction left-to-right; experimental; PMID:21053011, PMID:27725774, PMID:32845293)
- Bacillus subtilis (strain 168): gbsA, Betaine aldehyde dehydrogenase (P71016; physiological direction left-to-right; experimental; PMID:9297465)
- Escherichia coli (strain K12): betA, Oxygen-dependent choline dehydrogenase (P17444; experimental; PMID:3512525); betB, Betaine aldehyde dehydrogenase (P17445; physiological direction left-to-right; experimental; PMID:2194570, PMID:3512525)
- Homo sapiens (Human): ALDH7A1, Alpha-aminoadipic semialdehyde dehydrogenase (P49419; physiological direction left-to-right; experimental; PMID:20207735)
- Oryza sativa subsp. japonica (Rice): BADH1, Betaine aldehyde dehydrogenase 1 (O24174; experimental; PMID:18704694); BADH2, Betaine aldehyde dehydrogenase 2 (Q84LK3; experimental; PMID:18704694)
- Pseudomonas aeruginosa (strain ATCC 15692 / DSM 22644 / CIP 104116 / JCM 14847 / LMG 12228 / 1C / PRS 101 / PAO1): betB, NAD/NADP-dependent betaine aldehyde dehydrogenase (Q9HTJ1; physiological direction left-to-right; experimental; PMID:11104673); betA, Oxygen-dependent choline dehydrogenase (Q9HTJ2; by sequence model)
- Solanum lycopersicum (Tomato) (Lycopersicon esculentum): AMADH1, Aminoaldehyde dehydrogenase 1 (Q56R04; physiological direction left-to-right; experimental; PMID:23408433)
- Spinacia oleracea (Spinach): BADH, Aminoaldehyde dehydrogenase BADH (P17202; physiological direction left-to-right; experimental; PMID:22345508)
- Zea mays (Maize): AMADH1A, Aminoaldehyde dehydrogenase 1a (C0P9J6; physiological direction left-to-right; experimental; PMID:21740525, PMID:23408433); AMADH1B, Aminoaldehyde dehydrogenase 1b (G5DDC2; physiological direction left-to-right; experimental; PMID:23408433)
- Acinetobacter baumannii (strain AB0057): betA, Oxygen-dependent choline dehydrogenase (B7I895; by sequence model); betB, Betaine aldehyde dehydrogenase (B7I896; physiological direction left-to-right; by sequence model)
- Acinetobacter baumannii (strain AB307-0294): betB, Betaine aldehyde dehydrogenase (B7GYG4; physiological direction left-to-right; by sequence model); betA, Oxygen-dependent choline dehydrogenase (B7GYG5; by sequence model)
- Acinetobacter baumannii (strain ACICU): betA, Oxygen-dependent choline dehydrogenase (B2HV79; by sequence model); betB, Betaine aldehyde dehydrogenase (B2HV80; physiological direction left-to-right; by sequence model)
- Acinetobacter baumannii (strain ATCC 17978 / DSM 105126 / CIP 53.77 / LMG 1025 / NCDC KC755 / 5377): betB, Betaine aldehyde dehydrogenase (A3M365; physiological direction left-to-right; by sequence model)
- Acinetobacter baumannii (strain AYE): betB, Betaine aldehyde dehydrogenase (B0V944; physiological direction left-to-right; by sequence model); betA, Oxygen-dependent choline dehydrogenase (B0V945; by sequence model)
- Acinetobacter baumannii (strain SDF): betB, Betaine aldehyde dehydrogenase (B0VST2; physiological direction left-to-right; by sequence model); betA, Oxygen-dependent choline dehydrogenase (B0VST3; by sequence model)
- Acinetobacter baylyi (strain ATCC 33305 / BD413 / ADP1): betB, Betaine aldehyde dehydrogenase (Q6FDF8; physiological direction left-to-right; by sequence model); betA, Oxygen-dependent choline dehydrogenase (Q6FDF9; by sequence model)
- Agrobacterium fabrum (strain C58 / ATCC 33970) (Agrobacterium tumefaciens (strain C58)): betA, Oxygen-dependent choline dehydrogenase (Q8UH55; by sequence model); betB, Betaine aldehyde dehydrogenase (Q8UH56; physiological direction left-to-right; by sequence model)
- Amaranthus hypochondriacus (Prince-of-Wales feather) (Amaranthus hybridus var. hypochondriacus): BADH4, Betaine aldehyde dehydrogenase, chloroplastic (O04895)
- Atriplex hortensis (Mountain spinach): Betaine aldehyde dehydrogenase, chloroplastic (P42757)
- Beta vulgaris (Sugar beet): Betaine aldehyde dehydrogenase, chloroplastic (P28237)
- Bos taurus (Bovine): ALDH7A1, Alpha-aminoadipic semialdehyde dehydrogenase (Q2KJC9; physiological direction left-to-right; by similarity)
- Brucella abortus (strain 2308): betB, Betaine aldehyde dehydrogenase (Q2YMP8; physiological direction left-to-right; by sequence model)
- Brucella abortus (strain S19): betB, Betaine aldehyde dehydrogenase (B2SA42; physiological direction left-to-right; by sequence model)
- Brucella abortus biovar 1 (strain 9-941): betB, Betaine aldehyde dehydrogenase (Q57EI0; physiological direction left-to-right; by sequence model)
- Brucella anthropi (strain ATCC 49188 / DSM 6882 / CCUG 24695 / JCM 21032 / LMG 3331 / NBRC 15819 / NCTC 12168 / Alc 37) (Ochrobactrum anthropi): betA, Oxygen-dependent choline dehydrogenase (A6X2G7; by sequence model); betB, Betaine aldehyde dehydrogenase (A6X2G8; physiological direction left-to-right; by sequence model)
- Brucella canis (strain ATCC 23365 / NCTC 10854 / RM-666): betB, Betaine aldehyde dehydrogenase (A9M9H7; physiological direction left-to-right; by sequence model); betA, Oxygen-dependent choline dehydrogenase (A9M9H8; by sequence model)
- Brucella melitensis biotype 1 (strain ATCC 23456 / CCUG 17765 / NCTC 10094 / 16M): betB, Betaine aldehyde dehydrogenase (Q8YFY0; physiological direction left-to-right; by sequence model); betA, Oxygen-dependent choline dehydrogenase (Q8YFY2; by sequence model)
- Brucella melitensis biotype 2 (strain ATCC 23457): betB, Betaine aldehyde dehydrogenase (C0RHQ3; physiological direction left-to-right; by sequence model)
- Brucella ovis (strain ATCC 25840 / 63/290 / NCTC 10512): betB, Betaine aldehyde dehydrogenase (A5VPA5; physiological direction left-to-right; by sequence model); betA, Oxygen-dependent choline dehydrogenase (A5VPA6; by sequence model)
- Brucella suis (strain ATCC 23445 / NCTC 10510): betB, Betaine aldehyde dehydrogenase (B0CKN3; physiological direction left-to-right; by sequence model); betA, Oxygen-dependent choline dehydrogenase (B0CKN4; by sequence model)
- Brucella suis biovar 1 (strain 1330): betA, Oxygen-dependent choline dehydrogenase (Q8G1Z8; by sequence model); betB, Betaine aldehyde dehydrogenase (Q8G1Z9; physiological direction left-to-right; by sequence model)
- Burkholderia ambifaria (strain ATCC BAA-244 / DSM 16087 / CCUG 44356 / LMG 19182 / AMMD) (Burkholderia cepacia (strain AMMD)): betA, Oxygen-dependent choline dehydrogenase (Q0B711; by sequence model); betB, Betaine aldehyde dehydrogenase (Q0B712; physiological direction left-to-right; by sequence model)
- Burkholderia ambifaria (strain MC40-6): betB, Betaine aldehyde dehydrogenase (B1Z033; physiological direction left-to-right; by sequence model); betA, Oxygen-dependent choline dehydrogenase (B1Z034; by sequence model)
- Burkholderia cenocepacia (strain ATCC BAA-245 / DSM 16553 / LMG 16656 / NCTC 13227 / J2315 / CF5610) (Burkholderia cepacia (strain J2315)): betB, Betaine aldehyde dehydrogenase (B4EHJ1; physiological direction left-to-right; by sequence model); betA, Oxygen-dependent choline dehydrogenase (B4EHJ2; by sequence model)
- Burkholderia cenocepacia (strain HI2424): betB, Betaine aldehyde dehydrogenase (A0B2F6; physiological direction left-to-right; by sequence model); betA, Oxygen-dependent choline dehydrogenase (A0B2F7; by sequence model)
- Burkholderia lata (strain ATCC 17760 / DSM 23089 / LMG 22485 / NCIMB 9086 / R18194 / 383): betB, Betaine aldehyde dehydrogenase (Q39A43; physiological direction left-to-right; by sequence model); betA, Oxygen-dependent choline dehydrogenase (Q39A44; by sequence model)
- Burkholderia mallei (strain ATCC 23344): betB, Betaine aldehyde dehydrogenase (Q62CH7; physiological direction left-to-right; by sequence model); betA, Oxygen-dependent choline dehydrogenase (Q62CH8; by sequence model)
- Burkholderia mallei (strain NCTC 10229): betB, Betaine aldehyde dehydrogenase (A2RWD6; physiological direction left-to-right; by sequence model)
- Burkholderia mallei (strain NCTC 10247): betB, Betaine aldehyde dehydrogenase (A3MEC6; physiological direction left-to-right; by sequence model)
- Burkholderia mallei (strain SAVP1): betB, Betaine aldehyde dehydrogenase (A1UVS4; physiological direction left-to-right; by sequence model)
- Burkholderia multivorans (strain ATCC 17616 / 249): betA, Oxygen-dependent choline dehydrogenase (A9AMZ9; by sequence model); betB, Betaine aldehyde dehydrogenase (A9AN00; physiological direction left-to-right; by sequence model)
- Burkholderia orbicola (strain AU 1054): betB, Betaine aldehyde dehydrogenase (Q1BQE1; physiological direction left-to-right; by sequence model); betA, Oxygen-dependent choline dehydrogenase (Q1BQE2; by sequence model)
- Burkholderia orbicola (strain MC0-3): betA, Oxygen-dependent choline dehydrogenase (B1K707; by sequence model); betB, Betaine aldehyde dehydrogenase (B1K708; physiological direction left-to-right; by sequence model)
- Burkholderia pseudomallei (strain 1106a): betB, Betaine aldehyde dehydrogenase (A3P6B0; physiological direction left-to-right; by sequence model)
- Burkholderia pseudomallei (strain 1710b): betA, Oxygen-dependent choline dehydrogenase (Q3JLL7; by sequence model); betB, Betaine aldehyde dehydrogenase (Q3JLL8; physiological direction left-to-right; by sequence model)
- Burkholderia pseudomallei (strain 668): betB, Betaine aldehyde dehydrogenase (A3NKP8; physiological direction left-to-right; by sequence model)
- Burkholderia pseudomallei (strain K96243): betA, Oxygen-dependent choline dehydrogenase (Q63KK7; by sequence model); betB, Betaine aldehyde dehydrogenase (Q63KK8; physiological direction left-to-right; by sequence model)
- Burkholderia thailandensis (strain ATCC 700388 / DSM 13276 / CCUG 48851 / CIP 106301 / E264): betA, Oxygen-dependent choline dehydrogenase (Q2T6D0; by sequence model)
- Burkholderia vietnamiensis (strain G4 / LMG 22486) (Burkholderia cepacia (strain R1808)): betB, Betaine aldehyde dehydrogenase (A4JJG5; physiological direction left-to-right; by sequence model); betA, Oxygen-dependent choline dehydrogenase (A4JJG6; by sequence model)
- Cereibacter sphaeroides (strain ATCC 17023 / DSM 158 / JCM 6121 / CCUG 31486 / LMG 2827 / NBRC 12203 / NCIMB 8253 / ATH 2.4.1.) (Rhodobacter sphaeroides): betB, Betaine aldehyde dehydrogenase (Q3J4E9; physiological direction left-to-right; by sequence model)
- Cereibacter sphaeroides (strain ATCC 17025 / ATH 2.4.3) (Rhodobacter sphaeroides): betB, Betaine aldehyde dehydrogenase (A4WUY6; physiological direction left-to-right; by sequence model)
- Cereibacter sphaeroides (strain ATCC 17029 / ATH 2.4.9) (Rhodobacter sphaeroides): betB, Betaine aldehyde dehydrogenase (A3PI00; physiological direction left-to-right; by sequence model)
- Cereibacter sphaeroides (strain KD131 / KCTC 12085) (Rhodobacter sphaeroides): betB, Betaine aldehyde dehydrogenase (B9KNS6; physiological direction left-to-right; by sequence model)
- Chromohalobacter israelensis (strain ATCC BAA-138 / DSM 3043 / CIP 106854 / NCIMB 13768 / 1H11) (Chromohalobacter salexigens): betA1, Oxygen-dependent choline dehydrogenase 1 (Q1QXE1; by sequence model); betA, Oxygen-dependent choline dehydrogenase (Q9L4K0; by sequence model); betB, Betaine aldehyde dehydrogenase (Q9L4K1; physiological direction left-to-right; by sequence model)
- Citrobacter koseri (strain ATCC BAA-895 / CDC 4225-83 / SGSC4696): betA, Oxygen-dependent choline dehydrogenase (A8AJN0; by sequence model)
- Cronobacter sakazakii (strain ATCC BAA-894) (Enterobacter sakazakii): betA, Oxygen-dependent choline dehydrogenase (A7MFA8; by sequence model)
- Danio rerio (Zebrafish) (Brachydanio rerio): aldh7a1, Alpha-aminoadipic semialdehyde dehydrogenase (A0A8M1PLI9; physiological direction left-to-right; by similarity)
- Ectopseudomonas mendocina (strain ymp) (Pseudomonas mendocina): betA, Oxygen-dependent choline dehydrogenase (A4XPI5; by sequence model); betB, Betaine aldehyde dehydrogenase (A4XPI6; physiological direction left-to-right; by sequence model)
- Escherichia coli (strain 55989 / EAEC): betA, Oxygen-dependent choline dehydrogenase (B7L439; by sequence model); betB, Betaine aldehyde dehydrogenase (B7L441; physiological direction left-to-right; by sequence model)
- Escherichia coli (strain ATCC 8739 / DSM 1576 / NBRC 3972 / NCIMB 8545 / WDCM 00012 / Crooks): betB, Betaine aldehyde dehydrogenase (B1J0W5; physiological direction left-to-right; by sequence model); betA, Oxygen-dependent choline dehydrogenase (B1J0W6; by sequence model)
- Escherichia coli (strain K12 / DH10B): betA, Oxygen-dependent choline dehydrogenase (B1XE52; by sequence model); betB, Betaine aldehyde dehydrogenase (B1XET7; physiological direction left-to-right; by sequence model)
- Escherichia coli (strain SE11): betA, Oxygen-dependent choline dehydrogenase (B6I074; by sequence model); betB, Betaine aldehyde dehydrogenase (B6I075; physiological direction left-to-right; by sequence model)
- Escherichia coli (strain SMS-3-5 / SECEC): betA, Oxygen-dependent choline dehydrogenase (B1LIJ7; by sequence model); betB, Betaine aldehyde dehydrogenase (B1LIJ8; physiological direction left-to-right; by sequence model)
- Escherichia coli (strain UTI89 / UPEC): betA, Oxygen-dependent choline dehydrogenase (Q1RFM3; by sequence model)
- Escherichia coli O127:H6 (strain E2348/69 / EPEC): betA, Oxygen-dependent choline dehydrogenase (B7UJG4; by sequence model); betB, Betaine aldehyde dehydrogenase (B7UJG5; physiological direction left-to-right; by sequence model)
- Escherichia coli O139:H28 (strain E24377A / ETEC): betA, Oxygen-dependent choline dehydrogenase (A7ZI50; by sequence model); betB, Betaine aldehyde dehydrogenase (A7ZI51; physiological direction left-to-right; by sequence model)
- Escherichia coli O157:H7: betB, Betaine aldehyde dehydrogenase (Q7AH91; physiological direction left-to-right; by sequence model); betA, Oxygen-dependent choline dehydrogenase (Q8X6C6; by sequence model)
- Escherichia coli O157:H7 (strain EC4115 / EHEC): betA, Oxygen-dependent choline dehydrogenase (B5Z1R0; by sequence model); betB, Betaine aldehyde dehydrogenase (B5Z1R1; physiological direction left-to-right; by sequence model)
- Escherichia coli O17:K52:H18 (strain UMN026 / ExPEC): betA, Oxygen-dependent choline dehydrogenase (B7N8L3; by sequence model); betB, Betaine aldehyde dehydrogenase (B7N8L4; physiological direction left-to-right; by sequence model)
- Escherichia coli O45:K1 (strain S88 / ExPEC): betA, Oxygen-dependent choline dehydrogenase (B7MCD0; by sequence model); betB, Betaine aldehyde dehydrogenase (B7MCD1; physiological direction left-to-right; by sequence model)
- Escherichia coli O6:H1 (strain CFT073 / ATCC 700928 / UPEC): betB, Betaine aldehyde dehydrogenase (Q8FKI8; physiological direction left-to-right; by sequence model); betA, Oxygen-dependent choline dehydrogenase (Q8FKI9; by sequence model)
- Escherichia coli O6:K15:H31 (strain 536 / UPEC): betB, Betaine aldehyde dehydrogenase (Q0TKW0; physiological direction left-to-right; by sequence model); betA, Oxygen-dependent choline dehydrogenase (Q0TKW1; by sequence model)
- Escherichia coli O7:K1 (strain IAI39 / ExPEC): betB, Betaine aldehyde dehydrogenase (B7NK50; physiological direction left-to-right; by sequence model)
- Escherichia coli O8 (strain IAI1): betA, Oxygen-dependent choline dehydrogenase (B7M2V5; by sequence model); betB, Betaine aldehyde dehydrogenase (B7M2V6; physiological direction left-to-right; by sequence model)
- Escherichia coli O9:H4 (strain HS): betA, Oxygen-dependent choline dehydrogenase (A7ZWV4; by sequence model); betB, Betaine aldehyde dehydrogenase (A7ZWV5; physiological direction left-to-right; by sequence model)
- Hordeum vulgare (Barley): Betaine aldehyde dehydrogenase (Q40024)
- Klebsiella pneumoniae subsp. pneumoniae (strain ATCC 700721 / MGH 78578): betA, Oxygen-dependent choline dehydrogenase (A6T613; by sequence model)
- Klebsiella variicola (strain 342) (Klebsiella pneumoniae): betB, Betaine aldehyde dehydrogenase (B5Y007; physiological direction left-to-right; by sequence model); betA, Oxygen-dependent choline dehydrogenase (B5Y008; by sequence model)
- Marinomonas sp. (strain MWYL1): betB, Betaine aldehyde dehydrogenase (A6W2P7; physiological direction left-to-right; by sequence model)
- Mesorhizobium japonicum (strain LMG 29417 / CECT 9101 / MAFF 303099) (Mesorhizobium loti (strain MAFF 303099)): betA, Oxygen-dependent choline dehydrogenase (Q985M5; by sequence model); betB, Betaine aldehyde dehydrogenase (Q985M6; physiological direction left-to-right; by sequence model)
- Mus musculus (Mouse): Aldh7a1, Alpha-aminoadipic semialdehyde dehydrogenase (Q9DBF1; physiological direction left-to-right; by similarity)
- Oryza sativa subsp. indica (Rice): BADH2, Betaine aldehyde dehydrogenase 2 (B3VMC0)
- Paraburkholderia phymatum (strain DSM 17167 / CIP 108236 / LMG 21445 / STM815) (Burkholderia phymatum): betB, Betaine aldehyde dehydrogenase (B2JS88; physiological direction left-to-right; by sequence model); betA, Oxygen-dependent choline dehydrogenase (B2JS89; by sequence model)
- Paraburkholderia phytofirmans (strain DSM 17436 / LMG 22146 / PsJN) (Burkholderia phytofirmans): betA, Oxygen-dependent choline dehydrogenase (B2TCJ8; by sequence model); betB, Betaine aldehyde dehydrogenase (B2TCJ9; physiological direction left-to-right; by sequence model)
- Paraburkholderia xenovorans (strain LB400): betB, Betaine aldehyde dehydrogenase (Q13NG6; physiological direction left-to-right; by sequence model); betA, Oxygen-dependent choline dehydrogenase (Q13NG7; by sequence model)
- Pectobacterium atrosepticum (strain SCRI 1043 / ATCC BAA-672) (Erwinia carotovora subsp. atroseptica): betA, Oxygen-dependent choline dehydrogenase (Q6D6D9; by sequence model); betB, Betaine aldehyde dehydrogenase (Q6D6E0; physiological direction left-to-right; by sequence model)
- Pectobacterium carotovorum subsp. carotovorum (strain PC1): betA, Oxygen-dependent choline dehydrogenase (C6DKY4; by sequence model); betB, Betaine aldehyde dehydrogenase (C6DKY5; physiological direction left-to-right; by sequence model)
- Photobacterium profundum (strain SS9): betA, Oxygen-dependent choline dehydrogenase (Q6LGH5; by sequence model)
- Proteus mirabilis (strain HI4320): betA, Oxygen-dependent choline dehydrogenase (B4EX94; by sequence model)
- Pseudomonas aeruginosa (strain LESB58): betA, Oxygen-dependent choline dehydrogenase (B7V5R3; by sequence model); betB, Betaine aldehyde dehydrogenase (B7V5R4; physiological direction left-to-right; by sequence model)
- Pseudomonas aeruginosa (strain UCBPP-PA14): betB, Betaine aldehyde dehydrogenase (Q02DY9; physiological direction left-to-right; by sequence model); betA, Oxygen-dependent choline dehydrogenase (Q02DZ0; by sequence model)
- Pseudomonas entomophila (strain DSM 28517 / CCUG 61470 / CECT 7985 / L48): betB, Betaine aldehyde dehydrogenase (Q1IG69; physiological direction left-to-right; by sequence model); betA, Oxygen-dependent choline dehydrogenase (Q1IG70; by sequence model)
- Pseudomonas fluorescens (strain ATCC BAA-477 / NRRL B-23932 / Pf-5): betA, Oxygen-dependent choline dehydrogenase (Q4K4K7; by sequence model); betB, Betaine aldehyde dehydrogenase (Q4K4K8; physiological direction left-to-right; by sequence model)
- Pseudomonas fluorescens (strain Pf0-1): betA, Oxygen-dependent choline dehydrogenase (Q3K5H3; by sequence model); betB, Betaine aldehyde dehydrogenase (Q3K5H4; physiological direction left-to-right; by sequence model)
- Pseudomonas fluorescens (strain SBW25): betB, Betaine aldehyde dehydrogenase (C3K3D2; physiological direction left-to-right; by sequence model); betA, Oxygen-dependent choline dehydrogenase (C3K3D3; by sequence model)
- Pseudomonas paraeruginosa (strain DSM 24068 / PA7) (Pseudomonas aeruginosa (strain PA7)): betA, Oxygen-dependent choline dehydrogenase (A6VEI3; by sequence model); betB, Betaine aldehyde dehydrogenase (A6VEI4; physiological direction left-to-right; by sequence model)
- Pseudomonas putida (strain ATCC 47054 / DSM 6125 / CFBP 8728 / NCIMB 11950 / KT2440): betA, Oxygen-dependent choline dehydrogenase (Q88CW6; by sequence model); betB, Betaine aldehyde dehydrogenase (Q88CW7; physiological direction left-to-right; by sequence model)
- Pseudomonas putida (strain ATCC 700007 / DSM 6899 / JCM 31910 / BCRC 17059 / LMG 24140 / F1): betB, Betaine aldehyde dehydrogenase (A5WA96; physiological direction left-to-right; by sequence model); betA, Oxygen-dependent choline dehydrogenase (A5WA97; by sequence model)
- Pseudomonas putida (strain GB-1): betB, Betaine aldehyde dehydrogenase (B0KN18; physiological direction left-to-right; by sequence model); betA, Oxygen-dependent choline dehydrogenase (B0KN19; by sequence model)
- Pseudomonas putida (strain W619): betB, Betaine aldehyde dehydrogenase (B1J2K9; physiological direction left-to-right; by sequence model)
- Pseudomonas savastanoi pv. phaseolicola (strain 1448A / Race 6) (Pseudomonas syringae pv. phaseolicola (strain 1448A / Race 6)): betB, Betaine aldehyde dehydrogenase (Q48CM6; physiological direction left-to-right; by sequence model); betA, Oxygen-dependent choline dehydrogenase (Q48CM7; by sequence model)
- Pseudomonas syringae pv. syringae (strain B728a): betB, Betaine aldehyde dehydrogenase (Q4ZM62; physiological direction left-to-right; by sequence model); betA, Oxygen-dependent choline dehydrogenase (Q4ZM63; by sequence model)
- Pseudomonas syringae pv. tomato (strain ATCC BAA-871 / DC3000): betA, Oxygen-dependent choline dehydrogenase (Q88AE7; by sequence model); betB, Betaine aldehyde dehydrogenase (Q88AE9; physiological direction left-to-right; by sequence model)
- Rattus norvegicus (Rat): Aldh7a1, Alpha-aminoadipic semialdehyde dehydrogenase (Q64057; physiological direction left-to-right; by similarity)
- Rhizobium etli (strain ATCC 51251 / DSM 11541 / JCM 21823 / NBRC 15573 / CFN 42): betB, Betaine aldehyde dehydrogenase (Q2KB42; physiological direction left-to-right; by sequence model); betA, Oxygen-dependent choline dehydrogenase (Q2KB43; by sequence model)
- Rhizobium etli (strain CIAT 652): betA, Oxygen-dependent choline dehydrogenase (B3PTE0; by sequence model); betB, Betaine aldehyde dehydrogenase (B3PTE1; physiological direction left-to-right; by sequence model)
- Rhizobium johnstonii (strain DSM 114642 / LMG 32736 / 3841) (Rhizobium leguminosarum bv. viciae): betB, Betaine aldehyde dehydrogenase (Q1MJU3; physiological direction left-to-right; by sequence model); betA, Oxygen-dependent choline dehydrogenase (Q1MJU4; by sequence model)
- Rhizobium leguminosarum bv. trifolii (strain WSM2304): betA, Oxygen-dependent choline dehydrogenase (B5ZUG2; by sequence model); betB, Betaine aldehyde dehydrogenase (B5ZUG3; physiological direction left-to-right; by sequence model)
- Rhizobium meliloti (strain 1021) (Ensifer meliloti) (Sinorhizobium meliloti): betB1, Betaine aldehyde dehydrogenase 1 (P54222; physiological direction left-to-right; by sequence model); betA, Oxygen-dependent choline dehydrogenase (P54223; by sequence model); betB2, Betaine aldehyde dehydrogenase 2 (Q92YD2; physiological direction left-to-right; by sequence model)
- Rhizobium rhizogenes (strain K84 / ATCC BAA-868) (Agrobacterium radiobacter): betA, Oxygen-dependent choline dehydrogenase (B9JBA2; by sequence model); betB, Betaine aldehyde dehydrogenase (B9JBA3; physiological direction left-to-right; by sequence model)
- Schizosaccharomyces pombe (strain 972 / ATCC 24843) (Fission yeast): meu8, Probable betaine aldehyde dehydrogenase (O59808)
- Serratia proteamaculans (strain 568): betB, Betaine aldehyde dehydrogenase (A8GBX8; physiological direction left-to-right; by sequence model); betA, Oxygen-dependent choline dehydrogenase (A8GBX9; by sequence model)
- Shigella flexneri serotype 5b (strain 8401): betB, Betaine aldehyde dehydrogenase (Q0T7M9; physiological direction left-to-right; by sequence model); betA, Oxygen-dependent choline dehydrogenase (Q0T7N0; by sequence model)
- Sinorhizobium fredii (strain NBRC 101917 / NGR234): betA, Oxygen-dependent choline dehydrogenase (C3MIE4; by sequence model); betB, Betaine aldehyde dehydrogenase (C3MIE5; physiological direction left-to-right; by sequence model)
- Sinorhizobium medicae (strain WSM419) (Ensifer medicae): betA, Oxygen-dependent choline dehydrogenase (A6U6Y8; by sequence model); betB, Betaine aldehyde dehydrogenase (A6U6Y9; physiological direction left-to-right; by sequence model)
- Staphylococcus aureus (strain COL): betA, Oxygen-dependent choline dehydrogenase (Q5HCU1; by sequence model)
- Staphylococcus aureus (strain JH1): betA, Oxygen-dependent choline dehydrogenase (A6U4Z2; by sequence model)
- Staphylococcus aureus (strain JH9): betA, Oxygen-dependent choline dehydrogenase (A5IW37; by sequence model)
- Staphylococcus aureus (strain MRSA252): betA, Oxygen-dependent choline dehydrogenase (Q6GDJ1; by sequence model)
- Staphylococcus aureus (strain MSSA476): betA, Oxygen-dependent choline dehydrogenase (Q6G664; by sequence model)
- Staphylococcus aureus (strain MW2): betA, Oxygen-dependent choline dehydrogenase (Q8NUM0; by sequence model)
- Staphylococcus aureus (strain Mu3 / ATCC 700698): betA, Oxygen-dependent choline dehydrogenase (A7X6Z3; by sequence model)
- Staphylococcus aureus (strain Mu50 / ATCC 700699): betA, Oxygen-dependent choline dehydrogenase (P60336; by sequence model)
- Staphylococcus aureus (strain N315): betA, Oxygen-dependent choline dehydrogenase (P60337; by sequence model)
- Staphylococcus aureus (strain NCTC 8325 / PS 47): betA, Oxygen-dependent choline dehydrogenase (Q2FV11; by sequence model)
- Staphylococcus aureus (strain Newman): betA, Oxygen-dependent choline dehydrogenase (A6QK99; by sequence model)
- Staphylococcus aureus (strain USA300 / TCH1516): betA, Oxygen-dependent choline dehydrogenase (A8Z5A4; by sequence model)
- Staphylococcus aureus (strain USA300): betA, Oxygen-dependent choline dehydrogenase (Q2FDP9; by sequence model)
- Staphylococcus aureus (strain bovine RF122 / ET3-1): betA, Oxygen-dependent choline dehydrogenase (Q2YWJ5; by sequence model)
- Staphylococcus epidermidis (strain ATCC 12228 / FDA PCI 1200): betA, Oxygen-dependent choline dehydrogenase (Q8CMY2; by sequence model)
- Staphylococcus epidermidis (strain ATCC 35984 / DSM 28319 / BCRC 17069 / CCUG 31568 / BM 3577 / RP62A): betA, Oxygen-dependent choline dehydrogenase (Q5HL11; by sequence model)
- Staphylococcus haemolyticus (strain JCSC1435): betA, Oxygen-dependent choline dehydrogenase (Q4L9D7; by sequence model)
- Staphylococcus saprophyticus subsp. saprophyticus (strain ATCC 15305 / DSM 20229 / NCIMB 8711 / NCTC 7292 / S-41): betA, Oxygen-dependent choline dehydrogenase (Q4A0Q1; by sequence model)
- Staphylococcus xylosus: betA, Oxygen-dependent choline dehydrogenase (Q9X2M2; by sequence model)
- Stenotrophomonas maltophilia (strain K279a): betA, Oxygen-dependent choline dehydrogenase (B2FQ89; by sequence model); betB, Betaine aldehyde dehydrogenase (B2FQ90; physiological direction left-to-right; by sequence model)
- Stenotrophomonas maltophilia (strain R551-3): betA, Oxygen-dependent choline dehydrogenase (B4SHV9; by sequence model); betB, Betaine aldehyde dehydrogenase (B4SHW0; physiological direction left-to-right; by sequence model)
- Stutzerimonas stutzeri (strain A1501) (Pseudomonas stutzeri): betB, Betaine aldehyde dehydrogenase (A4VKC2; physiological direction left-to-right; by sequence model)
- Vibrio atlanticus (strain LGP32) (Vibrio splendidus (strain Mel32)): betB, Betaine aldehyde dehydrogenase (B7VQ28; physiological direction left-to-right; by sequence model)
- Vibrio campbellii (strain ATCC BAA-1116): betA, Oxygen-dependent choline dehydrogenase (A7N2P9; by sequence model); betB, Betaine aldehyde dehydrogenase (A7N2Q0; physiological direction left-to-right; by sequence model)
- Vibrio parahaemolyticus serotype O3:K6 (strain RIMD 2210633): betB, Betaine aldehyde dehydrogenase (Q87H52; physiological direction left-to-right; by sequence model)
- Vibrio vulnificus (strain CMCP6): betA, Oxygen-dependent choline dehydrogenase (Q8D3K2; by sequence model); betB, Betaine aldehyde dehydrogenase (Q8D3K3; physiological direction left-to-right; by sequence model)
- Vibrio vulnificus (strain YJ016): betA, Oxygen-dependent choline dehydrogenase (Q7MF12; by sequence model); betB, Betaine aldehyde dehydrogenase (Q7MF13; physiological direction left-to-right; by sequence model)
- Xanthomonas campestris pv. campestris (strain 8004): betB, Betaine aldehyde dehydrogenase (Q4UYN4; physiological direction left-to-right; by sequence model); betA, Oxygen-dependent choline dehydrogenase (Q4UYN5; by sequence model)
- Xanthomonas campestris pv. campestris (strain ATCC 33913 / DSM 3586 / NCPPB 528 / LMG 568 / P 25): betA, Oxygen-dependent choline dehydrogenase (Q8P5D7; by sequence model); betB, Betaine aldehyde dehydrogenase (Q8P5D8; physiological direction left-to-right; by sequence model)
- Xanthomonas campestris pv. campestris (strain B100): betA, Oxygen-dependent choline dehydrogenase (B0RNU9; by sequence model); betB, Betaine aldehyde dehydrogenase (B0RNV0; physiological direction left-to-right; by sequence model)
- Xanthomonas citri pv. citri (strain 306): betB, Betaine aldehyde dehydrogenase (Q8PPG7; physiological direction left-to-right; by sequence model); betA, Oxygen-dependent choline dehydrogenase (Q8PPG8; by sequence model)
- Xanthomonas euvesicatoria pv. vesicatoria (strain 85-10) (Xanthomonas campestris pv. vesicatoria): betB, Betaine aldehyde dehydrogenase (Q3BXK7; physiological direction left-to-right; by sequence model); betA, Oxygen-dependent choline dehydrogenase (Q3BXK8; by sequence model)
- Yersinia pestis: betB, Betaine aldehyde dehydrogenase (Q8ZGV9; physiological direction left-to-right; by sequence model); betA, Oxygen-dependent choline dehydrogenase (Q8ZGW0; by sequence model)
- Yersinia pestis (strain Pestoides F): betB, Betaine aldehyde dehydrogenase (A4TNP1; physiological direction left-to-right; by sequence model); betA, Oxygen-dependent choline dehydrogenase (A4TNP2; by sequence model)
- Yersinia pestis bv. Antiqua (strain Antiqua): betB, Betaine aldehyde dehydrogenase (Q1C931; physiological direction left-to-right; by sequence model); betA, Oxygen-dependent choline dehydrogenase (Q1C932; by sequence model)
- Yersinia pestis bv. Antiqua (strain Nepal516): betA, Oxygen-dependent choline dehydrogenase (Q1CFR7; by sequence model); betB, Betaine aldehyde dehydrogenase (Q1CFR8; physiological direction left-to-right; by sequence model)
- Yersinia pseudotuberculosis serotype I (strain IP32953): betB, Betaine aldehyde dehydrogenase (Q66D53; physiological direction left-to-right; by sequence model); betA, Oxygen-dependent choline dehydrogenase (Q66D54; by sequence model)
- Yersinia pseudotuberculosis serotype IB (strain PB1/+): betA, Oxygen-dependent choline dehydrogenase (B2K8U4; by sequence model); betB, Betaine aldehyde dehydrogenase (B2K8U5; physiological direction left-to-right; by sequence model)
- Yersinia pseudotuberculosis serotype O:1b (strain IP 31758): betB, Betaine aldehyde dehydrogenase (A7FKL5; physiological direction left-to-right; by sequence model); betA, Oxygen-dependent choline dehydrogenase (A7FKL6; by sequence model)
- Yersinia pseudotuberculosis serotype O:3 (strain YPIII): betB, Betaine aldehyde dehydrogenase (B1JSQ9; physiological direction left-to-right; by sequence model); betA, Oxygen-dependent choline dehydrogenase (B1JSR0; by sequence model)

Literature: PMID:18704694, PMID:10702312, PMID:12466265, PMID:2194570, PMID:30914451, PMID:20207735, PMID:12736784, PMID:3512525, PMID:9792097
